prekallikrein:kininogen:C1q binding protein tetram (prekallikrein:kininogen:C1q binding protein tetramer [plasma membrane])
Signalling relations curated in SPIKE. Organism: Homo sapiens.
Generated from Reactome prekallikrein_kininogen_C1q_binding_protein_tetramer__plasma_membrane_1. Matched to Reactome kallikrein:kininogen:C1q binding protein tetramer [plasma membrane]

Complex with members: kininogen:C1q binding protein tetramer, KLKB1